Compound: Etidocaine
KEGG compound C07530

Properties
Formula: C17H28N2O
Exact mass: 276.2202
Mol weight: 276.42

Comment
Same as: D04095

Cross-references
CAS: 36637-18-0
PubChem: 9733
ChEBI: 4904
NIKKAJI: J369.232I
